A KEGG ortholog group

Functional classification
- KEGG Orthology (KO) > Brite Hierarchies > Protein families: metabolism > Peptidases and inhibitors
- Enzymes > 3. Hydrolases > 3.4  Acting on peptide bonds (peptidases) > 3.4.24  Metalloendopeptidases > 3.4.24.11  this ortholog
- Peptidases and inhibitors > Metallo peptidases > Family M13: neprilysin family

The ortholog described above: neprilysin
KEGG ortholog K08635
Symbol: MMEL1, NEP
EC: 3.4.24.11

Genes in model organisms
- Homo sapiens (human): MMEL1
- Mus musculus (house mouse): Mmel1
- Drosophila melanogaster (fruit fly): Nepl20, Nep6, Nep4, Nep1, Nepl12, Nep3, Nep2
- Caenorhabditis elegans (nematode): nep-11, nep-2, nep-21, nep-1
- Rattus norvegicus (rat): Mmel1
- Danio rerio (zebrafish): mmel1

References
- Ikeda K et al. Molecular identification and characterization of novel membrane-bound metalloprotease, the soluble secreted form of which hydrolyzes a variety of vasoactive peptides. J Biol Chem 274:32469-77 (1999) doi:10.1074/jbc.274.45.32469
- Shirotani K et al. Neprilysin degrades both amyloid beta peptides 1-40 and 1-42 most rapidly and efficiently among thiorphan- and phosphoramidon-sensitive endopeptidases. J Biol Chem 276:21895-901 (2001) doi:10.1074/jbc.M008511200
- Meyer H et al. Neprilysin 4, a novel endopeptidase from Drosophila melanogaster, displays distinct substrate specificities and exceptional solubility states. J Exp Biol 212:3673-83 (2009) doi:10.1242/jeb.034272
- Turrel O et al. Drosophila Neprilysins Are Involved in Middle-Term and Long-Term Memory. J Neurosci 36:9535-46 (2016) doi:10.1523/JNEUROSCI.3730-15.2016
